a 5'-end diphospho-(purine-ribonucleoside) in mRNA (cpd42587) in ModelSEED biochemistry

Formed in:
- H2O + a 5'-end triphospho-(purine-ribonucleoside) in mRNA <=> Phosphate + H+ + a 5'-end diphospho-(purine-ribonucleoside) in mRNA (rxn48658)
- H2O + a 5'-end (N(7)-methyl 5'-triphosphoguanosine)-(purine-ribonucleoside) in mRNA <=> 2 H+ + 7-Methylguanosine 5'-phosphate + a 5'-end diphospho-(purine-ribonucleoside) in mRNA (rxn50607)
- H2O + a 5'-end (N(2),N(2),N(7)-trimethyl 5'-triphosphoguanosine)-purine ribonucleoside in mRNA <=> 2 H+ + (N(2),N(2),N(7))-trimethyl-GMP + a 5'-end diphospho-(purine-ribonucleoside) in mRNA (rxn50608)
Consumed in:
- GTP + H+ + a 5'-end diphospho-(purine-ribonucleoside) in mRNA <=> PPi + a 5'-end (5'-triphosphoguanosine)-(purine-ribonucleoside) in mRNA (rxn53731)
- 2 H+ + a 5'-end diphospho-(purine-ribonucleoside) in mRNA + N(epsilon)-GMP-L-lysyl-[protein] <=> a 5'-end (5'-triphosphoguanosine)-(purine-ribonucleoside) in mRNA + L-lysyl-[protein] (rxn53735)
- H+ + a 5'-end diphospho-(purine-ribonucleoside) in mRNA + [nsP1 protein]-N(tele)-(N(7)-methylguanosine 5'-phospho)-L-histidine <=> a 5'-end (N(7)-methyl 5'-triphosphoguanosine)-(purine-ribonucleoside) in mRNA + [nsP1 protein]-L-histidine (rxn53767)